Target: TRHDE
Organism: Homo sapiens
Identifier: Q9UKU6
Protein name: Thyrotropin-releasing hormone-degrading ectoenzyme

Regulation collected from pathway and interaction resources:
1. EFNB1 (Ephrin-B1) acts on TRHDE [Cellinker; PMID 32589946]
2. FOXP3 (Forkhead box protein P3) regulates transcription of TRHDE [HTRIdb; PMID 20554955]

Intercellular roles and location: adhesion, cell adhesion, cell surface, cell surface enzyme, cell surface peptidase, intracellular, plasma membrane, receptor, transmembrane, transmembrane predicted